Text mining of the figure suggests these Homo sapiens genes: EGFR, CD4, VEGFA, MTOR

Caption: Potential mechanisms between VEGF blockade and immune primingTumor vaccines activate dendritic cells, which uptake, process, and present target antigenic peptides via MHC class I molecules through cross-presentation to naive CD8+ T cells. This leads to the expansion and differentiation of antigen-specific cytotoxic CD8+ T cells, which are recruited to EGFRvIII-positive glioma sites and mediate tumor cell killing through the perforin/granzyme pathway. VEGF blockade contributes by normalizing tumor vasculature and improving vascular permeability, thereby enhancing the infiltration and anti-tumor efficacy of antigen-specific CD8+ T cells within the tumor microenvironment. rGBM, recurrent glioblastoma; Rind, rindopepimut; Beva, bevacizumab; VEGF, vascular endothelial growth factor; KLH, keyhole limpet hemocyanin; TAP, transporter associated with antigen processing; CLIP, class II-associated invariant chain peptide; MIIC, MHC class II compartment; H2M, histocompatibility 2; β2m, beta-2-microglobulin
Paper: Comparative efficacy and safety of therapeutic strategies for EGFRvIII positive recurrent glioblastoma. Jinming Qiu, et al. iScience. 2025 Sep 19;28(9). PMC12410358, F7
Pathway figure: Mechanisms between VEGF blockade and immune primingTumor vaccines activate dendritic cells, which uptake, process, and present target antigenic peptides via MHC class I molecules through cross-presentation to naive CD8+ T cells
